A KEGG ortholog group

## Reactions catalysed
Pimeloyl-[acyl-carrier protein] methyl ester + H2O <=> Pimeloyl-[acyl-carrier protein] + Methanol (R09725)

## Pathways
Biotin metabolism (map00780)
Metabolic pathways (map01100)
Biosynthesis of cofactors (map01240)

## Modules
Pimeloyl-ACP biosynthesis, BioC-BioH pathway, malonyl-ACP => pimeloyl-ACP (M00572)

## Functional classification
Enzymes > 3. Hydrolases > 3.1  Acting on ester bonds > 3.1.1  Carboxylic-ester hydrolases > 3.1.1.85  pimelyl-[acyl-carrier protein] methyl ester esterase

Name of this ortholog: pimeloyl-[acyl-carrier protein] methyl ester esterase
KEGG ortholog K19561
Symbol: bioJ
EC: 3.1.1.85

## Cross-references
COG: COG0657
GO: 0090499

## References
Feng Y et al. A Francisella virulence factor catalyses an essential reaction of biotin synthesis. Mol Microbiol 91:300-14 (2014) doi:10.1111/mmi.12460
